Equation: coelenterazine + O2 = coelenteramide + hnu + CO2
Participants:
- coelenterazine [Oplophorus luciferin]: CHEBI:2311; formula C26H21N3O3, charge 0; SMILES O=c1c(Cc2ccc(O)cc2)nc2c(Cc3ccccc3)[nH]c(-c3ccc(O)cc3)cn1-2
- O2 [dioxygen]: CHEBI:15379; formula O2, charge 0; SMILES O=O
- coelenteramide [oxidized Oplophorus luciferin]: CHEBI:41487; formula C25H21N3O3, charge 0; SMILES O=C(Cc1ccc(O)cc1)Nc1ncc(-c2ccc(O)cc2)nc1Cc1ccccc1
- hnu [photon]: CHEBI:30212
- CO2 [carbon dioxide]: CHEBI:16526; formula CO2, charge 0; SMILES O=C=O
Reaction SMILES (left to right): O=C1C(CC2=CC=C(O)C=C2)=N/C2=C(\CC3=CC=CC=C3)N/C(C3=CC=C(O)C=C3)=C\N12.O=O>>O=C(CC1=CC=C(O)C=C1)NC1=C(CC2=CC=CC=C2)N=C(C2=CC=C(O)C=C2)C=N1.O=C=O
Status: approved, chemically balanced.

Enzymes curated in Swiss-Prot (1 proteins, 1 organisms):
- Oplophorus gracilirostris (Luminous shrimp): (Q9GV45; experimental; PMID:10984608, PMID:17900925, PMID:629957)

Literature: PMID:17900925, PMID:10984608, PMID:629957

Enzyme classification: EC 1.13.12.13, Oplophorus-luciferin 2-monooxygenase
Gene Ontology function: GO:0033756 Oplophorus-luciferin 2-monooxygenase activity
Cross-references: MetaCyc RXN-3361; KEGG R07128
Rhea entry RHEA:20417.
